An enzyme

Reaction:
3-sulfanylpropanoate + O2 = 3-sulfinopropanoate

Reactions in KEGG:
3-Sulfanylpropanoate + Oxygen <=> 3-Sulfinopropanoate (R12662)

Substrates:
3-sulfanylpropanoate; O2

Products:
3-sulfinopropanoate

Name of this enzyme: 3-mercaptopropionate dioxygenase
EC 1.13.11.91
Class: Oxidoreductases > Acting on single donors with incorporation of molecular oxygen (oxygenases) > With incorporation of two atoms of oxygen
Systematic name: 3-sulfanylpropanoate:oxygen oxidoreductase
Also called: mdo (gene name); 3-mercaptopropionic acid dioxygenase; 3-sulfanylpropanoate dioxygenase

Comment:
This bacterial enzyme contains an iron(2+) atom coordinated by three protein-derived histidines and a Ser-His-Tyr motif. It is similar to EC 1.13.11.20, cysteine dioxygenase, and can act on L-cysteine, but has a much higher activity with its native substrate, 3-sulfanylpropanoate.

Orthologs:
3-mercaptopropionate dioxygenase (mdo, K24700)

History:
EC 1.13.11.91 created 2020

References:
Bruland N et al. 3-mercaptopropionate dioxygenase, a cysteine dioxygenase homologue, catalyzes the initial step of 3-mercaptopropionate catabolism in the 3,3-thiodipropionic acid-degrading bacterium variovorax paradoxus. J Biol Chem 284:660-72 (2009) PMID:19001372
Driggers CM et al. Structures of Arg- and Gln-type bacterial cysteine dioxygenase homologs. Protein Sci 24:154-61 (2015) PMID:25307852
Pierce BS et al. The "Gln-Type" Thiol Dioxygenase from Azotobacter vinelandii is a 3-Mercaptopropionic Acid Dioxygenase. Biochemistry 54:7477-90 (2015) PMID:26624219
Tchesnokov EP et al. The cysteine dioxygenase homologue from Pseudomonas aeruginosa is a 3-mercaptopropionate dioxygenase. J Biol Chem 290:24424-37 (2015) PMID:26272617
Fellner M et al. Substrate and pH-Dependent Kinetic Profile of 3-Mercaptopropionate Dioxygenase from Pseudomonas aeruginosa. Biochemistry 55:1362-71 (2016) PMID:26878277
Crowell JK et al. Non-chemical proton-dependent steps prior to O2-activation limit Azotobacter vinelandii 3-mercaptopropionic acid dioxygenase (MDO) catalysis. Arch Biochem Biophys 604:86-94 (2016) PMID:27311613
Aloi S et al. Substrate Specificity in Thiol Dioxygenases. Biochemistry 58:2398-2407 (2019) PMID:31045343
Sardar S et al. Outer-Sphere Tyrosine 159 within the 3-Mercaptopropionic Acid Dioxygenase S-H-Y Motif Gates Substrate-Coordination Denticity at the Non-Heme Iron Active Site. Biochemistry 58:5135-5150 (2019) PMID:31750652
